Curated chemical-gene interactions, Comparative Toxicogenomics Database (part 2 of 4)
Organism: Mus musculus

- EP300 protein affects the reaction [the compound results in increased expression of MT1 mRNA] (PMID 18458062)
- EP300 protein inhibits the reaction [chromium hexavalent ion inhibits the reaction [the compound results in increased expression of MT1 mRNA]] (PMID 21467744)
- the compound promotes the reaction [MTF1 protein binds to EP300 protein] (PMID 18458062, 18605988, 21035574)
- [the compound promotes the reaction [MTF1 protein binds to EP300 protein]] which results in increased expression of MT1 mRNA (PMID 21035574)
- the compound promotes the reaction [MTF1 protein promotes the reaction [EP300 protein binds to SP1 protein]] (PMID 18458062)
- [Methionine co-treated with Choline co-treated with Folic Acid co-treated with Betaine co-treated with Vitamin B 12 co-treated with the compound co-treated with Phenobarbital] results in increased expression of ESCO2 mRNA (PMID 33549593)
- [the compound deficiency co-treated with Ethanol] affects the expression of FABP1 mRNA (PMID 24155903)
- [Methionine co-treated with Choline co-treated with Folic Acid co-treated with Betaine co-treated with Vitamin B 12 co-treated with the compound] results in decreased expression of FABP5 mRNA (PMID 33549593)
- [the compound deficiency co-treated with Ethanol] results in decreased expression of FAS mRNA (PMID 24155903)
- [the compound deficiency co-treated with Ethanol] results in increased expression of FAS protein (PMID 24155903)
- Acetylcysteine inhibits the reaction [the compound results in increased expression of FASLG protein] (PMID 11864783)
- the compound inhibits the reaction [N,N,N',N'-tetrakis(2-pyridylmethyl)ethylenediamine inhibits the reaction [FCER1A protein affects the localization of RELA protein]] (PMID 16818790)
- the compound promotes the reaction [FCER1A protein affects the localization of PRKCB protein] (PMID 16818790)
- the compound promotes the reaction [FCER1A protein results in increased expression of IL6 mRNA] (PMID 16818790)
- the compound promotes the reaction [FCER1A protein results in increased expression of IL6 protein] (PMID 16818790)
- the compound promotes the reaction [FCER1A protein results in increased expression of TNF mRNA] (PMID 16818790)
- the compound promotes the reaction [FCER1A protein results in increased expression of TNF protein] (PMID 16818790)
- [the compound deficiency promotes the reaction [TRP53 gene mutant form results in increased susceptibility to nitrosobenzylmethylamine]] which results in decreased expression of FEN1 mRNA (PMID 12517797)
- GABRA6 protein results in increased susceptibility to the compound (PMID 9281599)
- [Methionine co-treated with Choline co-treated with Folic Acid co-treated with Betaine co-treated with Vitamin B 12 co-treated with the compound co-treated with Phenobarbital] results in increased expression of GADD45B mRNA (PMID 33549593)
- [Methionine co-treated with Choline co-treated with Folic Acid co-treated with Betaine co-treated with Vitamin B 12 co-treated with the compound] results in decreased expression of GADD45G mRNA (PMID 33549593)
- [sodium arsenite binds to GATA2 protein] which results in decreased abundance of the compound (PMID 35961411)
- [Methionine co-treated with Choline co-treated with Folic Acid co-treated with Betaine co-treated with Vitamin B 12 co-treated with the compound] results in increased expression of GCK mRNA (PMID 33549593)
- GLRA1 protein affects the susceptibility to the compound (PMID 17114051)
- [Methionine co-treated with Choline co-treated with Folic Acid co-treated with Betaine co-treated with Vitamin B 12 co-treated with the compound co-treated with Phenobarbital] results in increased expression of GNA14 mRNA (PMID 33549593)
- [the compound deficiency co-treated with Ethanol] results in decreased expression of GPAM mRNA (PMID 24155903)
- the compound affects the reaction [GPC1 protein results in increased cleavage of [GPC1 protein binds to Heparitin Sulfate]] (PMID 12732622)
- the compound promotes the reaction [[Ascorbic Acid co-treated with Nitric Oxide] results in increased degradation of GPC1 protein modified form] (PMID 15677459)
- [Methionine co-treated with Choline co-treated with Folic Acid co-treated with Betaine co-treated with Vitamin B 12 co-treated with the compound] results in decreased expression of GPCPD1 mRNA (PMID 33549593)
- [zinc chloride results in increased abundance of the compound] which results in increased activity of GPT protein (PMID 36450499)
- [Methionine co-treated with Choline co-treated with Folic Acid co-treated with Betaine co-treated with Vitamin B 12 co-treated with the compound co-treated with Phenobarbital] results in increased expression of GSTA5 mRNA (PMID 33549593)
- [Methionine co-treated with Choline co-treated with Folic Acid co-treated with Betaine co-treated with Vitamin B 12 co-treated with the compound] results in increased expression of GSTA5 mRNA (PMID 33549593)
- [Methionine co-treated with Choline co-treated with Folic Acid co-treated with Betaine co-treated with Vitamin B 12 co-treated with the compound co-treated with Phenobarbital] results in increased expression of GSTM3 mRNA (PMID 33549593)
- [zinc chloride results in increased abundance of the compound] which results in decreased expression of HDAC1 mRNA (PMID 31588059)
- the compound binds to and results in increased activity of HDAC6 protein (PMID 16439135)
- HFE protein affects the abundance of the compound (PMID 18317567)
- [the compound co-treated with pyrithione] promotes the reaction [HGF protein results in increased expression of PCNA mRNA] (PMID 22374166)
- the compound promotes the reaction [RAF1 protein binds to PRKCG protein binds to HINT1 protein] (PMID 21235400)
- [the compound deficiency promotes the reaction [TRP53 gene mutant form results in increased susceptibility to nitrosobenzylmethylamine]] which results in increased expression of HMGA1 mRNA (PMID 12517797)
- NFE2L2 protein affects the reaction [the compound results in increased expression of HMOX1 mRNA] (PMID 10473555)
- [the compound deficiency co-treated with Ethanol] results in increased expression of HNF1A mRNA (PMID 24155903)
- [Ethanol co-treated with the compound] results in increased expression of HNF4A mRNA (PMID 19637192)
- the compound inhibits the reaction [Ethanol results in decreased activity of HNF4A protein] (PMID 19637192)
- the compound affects the reaction [IDE protein affects the degradation of IAPP protein] (PMID 24719342)
- TNF protein promotes the reaction [[the compound co-treated with Nickel co-treated with Cobalt co-treated with 1-Methyl-3-isobutylxanthine co-treated with Dexamethasone co-treated with INS1 protein] results in decreased expression of ICAM1 mRNA] (PMID 23503329)
- [the compound co-treated with Nickel co-treated with Cobalt co-treated with 1-Methyl-3-isobutylxanthine co-treated with Dexamethasone co-treated with INS1 protein] results in decreased expression of ICAM1 mRNA (PMID 23503329)
- [IL1B protein co-treated with TNF protein co-treated with IFNG protein] affects the localization of the compound (PMID 14617770)
- MT1 gene mutant form inhibits the reaction [[IL1B protein co-treated with TNF protein co-treated with IFNG protein] affects the localization of the compound] (PMID 14617770)
- MT2 gene mutant form inhibits the reaction [[IL1B protein co-treated with TNF protein co-treated with IFNG protein] affects the localization of the compound] (PMID 14617770)
- Nitric Oxide affects the reaction [[IL1B protein co-treated with TNF protein co-treated with IFNG protein] affects the localization of the compound] (PMID 14617770)
- NOS2 gene mutant form inhibits the reaction [[IL1B protein co-treated with TNF protein co-treated with IFNG protein] affects the localization of the compound] (PMID 14617770)
- [zinc chloride results in increased abundance of the compound] which results in decreased expression of IFNG mRNA (PMID 31588059)
- IGF1 protein results in increased import of the compound (PMID 16443356)
- [the compound binds to calcium silicate] which results in increased expression of IGF1 mRNA (PMID 23483914)
- [the compound deficiency co-treated with Ethanol] results in increased expression of IL1B mRNA (PMID 24155903)
- IL2 protein affects the localization of the compound (PMID 20201035)
- [the compound co-treated with Nickel co-treated with Cobalt] affects the reaction [Dietary Fats affects the expression of IL6 mRNA] (PMID 23503329)
- TNF protein inhibits the reaction [[the compound co-treated with Nickel co-treated with Cobalt co-treated with 1-Methyl-3-isobutylxanthine co-treated with Dexamethasone co-treated with INS1 protein] results in increased expression of MMP3 mRNA] (PMID 23503329)
- TNF protein inhibits the reaction [[the compound co-treated with Nickel co-treated with Cobalt co-treated with 1-Methyl-3-isobutylxanthine co-treated with Dexamethasone co-treated with INS1 protein] results in increased expression of PF4 mRNA] (PMID 23503329)
- TNF protein promotes the reaction [[the compound co-treated with Nickel co-treated with Cobalt co-treated with 1-Methyl-3-isobutylxanthine co-treated with Dexamethasone co-treated with INS1 protein] results in decreased expression of MMP13 mRNA] (PMID 23503329)
- TNF protein promotes the reaction [[the compound co-treated with Nickel co-treated with Cobalt co-treated with 1-Methyl-3-isobutylxanthine co-treated with Dexamethasone co-treated with INS1 protein] results in decreased expression of MMP1A mRNA] (PMID 23503329)
- TNF protein promotes the reaction [[the compound co-treated with Nickel co-treated with Cobalt co-treated with 1-Methyl-3-isobutylxanthine co-treated with Dexamethasone co-treated with INS1 protein] results in decreased expression of MMP9 mRNA] (PMID 23503329)
- TNF protein promotes the reaction [[the compound co-treated with Nickel co-treated with Cobalt co-treated with 1-Methyl-3-isobutylxanthine co-treated with Dexamethasone co-treated with INS1 protein] results in decreased expression of VCAM1 mRNA] (PMID 23503329)
- [the compound co-treated with Nickel co-treated with Cobalt co-treated with 1-Methyl-3-isobutylxanthine co-treated with Dexamethasone co-treated with INS1 protein] results in decreased expression of MMP13 mRNA (PMID 23503329)
- [the compound co-treated with Nickel co-treated with Cobalt co-treated with 1-Methyl-3-isobutylxanthine co-treated with Dexamethasone co-treated with INS1 protein] results in decreased expression of MMP1A mRNA (PMID 23503329)
- [the compound co-treated with Nickel co-treated with Cobalt co-treated with 1-Methyl-3-isobutylxanthine co-treated with Dexamethasone co-treated with INS1 protein] results in decreased expression of MMP9 mRNA (PMID 23503329)
- [the compound co-treated with Nickel co-treated with Cobalt co-treated with 1-Methyl-3-isobutylxanthine co-treated with Dexamethasone co-treated with INS1 protein] results in decreased expression of VCAM1 mRNA (PMID 23503329)
- [the compound co-treated with Nickel co-treated with Cobalt co-treated with 1-Methyl-3-isobutylxanthine co-treated with Dexamethasone co-treated with INS1 protein] results in increased expression of MMP3 mRNA (PMID 23503329)
- [the compound co-treated with Nickel co-treated with Cobalt co-treated with 1-Methyl-3-isobutylxanthine co-treated with Dexamethasone co-treated with INS1 protein] results in increased expression of PF4 mRNA (PMID 23503329)
- the compound promotes the reaction [INS1 protein results in increased uptake of Glucose] (PMID 15516700)
- Chromium promotes the reaction [the compound results in increased phosphorylation of INSR protein] (PMID 15516700)
- the compound promotes the reaction [Chromium results in increased phosphorylation of INSR protein] (PMID 15516700)
- Acetylcysteine inhibits the reaction [the compound deficiency results in increased expression of IREB2 protein] (PMID 18073202)
- etiron promotes the reaction [the compound deficiency results in increased expression of IREB2 protein] (PMID 18073202)
- N-((3-(aminomethyl)phenyl)methyl)ethanimidamide promotes the reaction [the compound deficiency results in increased expression of IREB2 protein] (PMID 18073202)
- the compound deficiency results in increased expression of and results in increased activity of IREB2 protein (PMID 18073202)
- [Methionine co-treated with Choline co-treated with Folic Acid co-treated with Betaine co-treated with Vitamin B 12 co-treated with the compound] results in decreased expression of IRS2 mRNA (PMID 33549593)
- [Methionine co-treated with Choline co-treated with Folic Acid co-treated with Betaine co-treated with Vitamin B 12 co-treated with the compound] results in decreased expression of ITGA8 mRNA (PMID 33549593)
- [Methionine co-treated with Choline co-treated with Folic Acid co-treated with Betaine co-treated with Vitamin B 12 co-treated with the compound] results in decreased expression of ITGB4 mRNA (PMID 33549593)
- [Copper co-treated with Lead co-treated with Cadmium co-treated with the compound co-treated with Mercury co-treated with Chromium co-treated with Manganese co-treated with Nickel] results in increased expression of JUN protein (PMID 28035397)
- [[cupric chloride results in increased abundance of Copper] co-treated with [zinc chloride results in increased abundance of the compound]] results in increased phosphorylation of JUN protein (PMID 30768131)
- pyrazolanthrone inhibits the reaction [[[cupric chloride results in increased abundance of Copper] co-treated with [zinc chloride results in increased abundance of the compound]] results in increased phosphorylation of JUN protein] (PMID 30768131)
- 4-(2-pyridylazo)resorcinol inhibits the reaction [the compound binds to KEAP1 protein] (PMID 15865434)
- 4,4'-dipyridyl disulfide promotes the reaction [4-(2-pyridylazo)resorcinol inhibits the reaction [the compound binds to KEAP1 protein]] (PMID 15865434)
- Hydrogen Peroxide promotes the reaction [4-(2-pyridylazo)resorcinol inhibits the reaction [the compound binds to KEAP1 protein]] (PMID 15865434)
- sulforaphane promotes the reaction [4-(2-pyridylazo)resorcinol inhibits the reaction [the compound binds to KEAP1 protein]] (PMID 15865434)
- the compound inhibits the reaction [Cobalt binds to KEAP1 protein] (PMID 15865434)
- [the compound deficiency promotes the reaction [TRP53 gene mutant form results in increased susceptibility to nitrosobenzylmethylamine]] which results in increased expression of KRT1 mRNA (PMID 12517797)
- TRP53 gene mutant form promotes the reaction [the compound deficiency results in increased expression of KRT14 protein] (PMID 12517797)
- [the compound deficiency promotes the reaction [TRP53 gene mutant form results in increased susceptibility to nitrosobenzylmethylamine]] which results in increased expression of KRT14 protein (PMID 12517797)
- [Methionine co-treated with Choline co-treated with Folic Acid co-treated with Betaine co-treated with Vitamin B 12 co-treated with the compound co-treated with Phenobarbital] results in increased expression of KRT4 mRNA (PMID 33549593)
- LDLR gene mutant form results in increased susceptibility to the compound deficiency (PMID 16140885)
- [LDLR gene mutant form results in increased susceptibility to the compound deficiency] which results in increased expression of PPARG mRNA (PMID 16140885)
- [LDLR gene mutant form results in increased susceptibility to the compound deficiency] which results in increased expression of VCAM1 mRNA (PMID 16140885)
- [LDLR gene mutant form results in increased susceptibility to the compound deficiency] which results in increased expression of VCAM1 protein (PMID 16140885)
- [the compound deficiency co-treated with Ethanol] results in decreased expression of and results in decreased secretion of LEP protein (PMID 24155903)
- [Methionine co-treated with Choline co-treated with Folic Acid co-treated with Betaine co-treated with Vitamin B 12 co-treated with the compound] results in decreased expression of LEPR mRNA (PMID 33549593)
- [the compound deficiency co-treated with Ethanol] results in increased expression of LEPR mRNA (PMID 24155903)
- [the compound deficiency co-treated with Ethanol] results in decreased expression of LIPC mRNA (PMID 24155903)
- [Methionine co-treated with Choline co-treated with Folic Acid co-treated with Betaine co-treated with Vitamin B 12 co-treated with the compound co-treated with Phenobarbital] results in increased expression of LRATD1 mRNA (PMID 33549593)
- [Methionine co-treated with Choline co-treated with Folic Acid co-treated with Betaine co-treated with Vitamin B 12 co-treated with the compound co-treated with Phenobarbital] results in increased expression of LRRC24 mRNA (PMID 33549593)
- [the compound deficiency inhibits the reaction [PTGS2 gene mutant form results in decreased susceptibility to nitrosobenzylmethylamine]] which results in increased expression of LTA4H protein (PMID 17985342)
- [zinc chloride results in increased abundance of the compound] which results in increased expression of MAML1 mRNA (PMID 31588059)
- [Methionine co-treated with Choline co-treated with Folic Acid co-treated with Betaine co-treated with Vitamin B 12 co-treated with the compound] results in decreased expression of MAP4K1 mRNA (PMID 33549593)
- [the compound co-treated with pyrithione] results in increased phosphorylation of MAPK1 protein (PMID 20201035)
- [the compound Oxide results in increased abundance of the compound] which results in increased phosphorylation of MAPK1 protein (PMID 28115650)
- the compound promotes the reaction [OPRM1 protein binds to MAPK1 protein] (PMID 21235400)
- [the compound co-treated with pyrithione] results in increased phosphorylation of MAPK3 protein (PMID 20201035)
- [the compound Oxide results in increased abundance of the compound] which results in increased phosphorylation of MAPK3 protein (PMID 28115650)
- the compound promotes the reaction [OPRM1 protein binds to MAPK3 protein] (PMID 21235400)
- [[cupric chloride results in increased abundance of Copper] co-treated with [zinc chloride results in increased abundance of the compound]] results in increased phosphorylation of MAPK8 protein (PMID 30768131)
- pyrazolanthrone inhibits the reaction [[[cupric chloride results in increased abundance of Copper] co-treated with [zinc chloride results in increased abundance of the compound]] results in increased phosphorylation of MAPK8 protein] (PMID 30768131)
- [Methionine co-treated with Choline co-treated with Folic Acid co-treated with Betaine co-treated with Vitamin B 12 co-treated with the compound co-treated with Phenobarbital] results in increased expression of MCM5 mRNA (PMID 33549593)
- [Methionine co-treated with Choline co-treated with Folic Acid co-treated with Betaine co-treated with Vitamin B 12 co-treated with the compound co-treated with Phenobarbital] results in increased expression of MCM6 mRNA (PMID 33549593)
- MCOLN1 protein affects the abundance of the compound (PMID 20864526)
- [Methionine co-treated with Choline co-treated with Folic Acid co-treated with Betaine co-treated with Vitamin B 12 co-treated with the compound co-treated with Phenobarbital] results in increased expression of MICAL1 mRNA (PMID 33549593)
- [Methionine co-treated with Choline co-treated with Folic Acid co-treated with Betaine co-treated with Vitamin B 12 co-treated with the compound co-treated with Phenobarbital] results in increased expression of MKI67 mRNA (PMID 33549593)
- cerous chloride promotes the reaction [the compound binds to MT1 protein] (PMID 16204935)
- chromium hexavalent ion inhibits the reaction [trichostatin A promotes the reaction [the compound results in increased expression of MT1 mRNA]] (PMID 21467744)
- chromium hexavalent ion inhibits the reaction [the compound results in increased expression of MT1 mRNA] (PMID 18605988, 21467744)
- Dithiothreitol results in increased reduction of [MT1 protein binds to the compound] (PMID 22001350)
- [ferric nitrilotriacetate co-treated with Hydrogen Peroxide] inhibits the reaction [MT1 protein binds to the compound] (PMID 22001350)
- ferric nitrilotriacetate results in increased oxidation of [MT1 protein binds to the compound] (PMID 22001350)
- [MT1 protein affects the susceptibility to 3,4,5,3',4'-pentachlorobiphenyl] which results in decreased abundance of the compound (PMID 26770886)
- MT1 protein binds to the compound (PMID 22001350)
- [MT1 protein co-treated with MT2 protein] inhibits the reaction [SLC30A1 gene mutant form results in increased susceptibility to the compound] (PMID 15041749)
- [MT1 protein co-treated with MT2 protein] promotes the reaction [SLC30A1 protein inhibits the reaction [SLC30A1 gene mutant form results in increased susceptibility to the compound]] (PMID 15041749)
- MT1 protein results in decreased susceptibility to the compound (PMID 2959537)
- MT1 protein results in decreased susceptibility to the compound deficiency (PMID 12514265)
- MT1 protein results in increased abundance of the compound (PMID 12514265)
- MTF1 protein affects the reaction [the compound results in increased expression of MT1 mRNA] (PMID 18458062)
- MTF1 protein inhibits the reaction [chromium hexavalent ion inhibits the reaction [the compound results in increased expression of MT1 mRNA]] (PMID 21467744)
- trichostatin A promotes the reaction [the compound results in increased expression of MT1 mRNA] (PMID 21467744)
- [the compound binds to MT1 protein] which binds to Mercuric Chloride (PMID 15606775)
- [the compound binds to MT1 protein] which binds to mercuric perchlorate (PMID 15606775)
- [the compound binds to MTF1 protein] affects the reaction [MTF1 protein binds to MT1 promoter] (PMID 10734081)
- the compound deficiency inhibits the reaction [2-tert-butylhydroquinone results in increased expression of MT1 mRNA] (PMID 14998373)
- the compound inhibits the reaction [Dietary Fats results in decreased expression of MT1 mRNA] (PMID 27370414)
- the compound inhibits the reaction [Dietary Fats results in decreased expression of MT1 protein] (PMID 27370414)
- the compound promotes the reaction [MTF1 protein binds to MT1 promoter] (PMID 18605988, 21035574)
- cerous chloride promotes the reaction [the compound binds to MT2 protein] (PMID 16204935)
- [MT2 protein affects the susceptibility to 3,4,5,3',4'-pentachlorobiphenyl] which results in decreased abundance of the compound (PMID 26770886)
- MT2 protein affects the transport of the compound (PMID 23274088)
- MT3 protein affects the abundance of the compound (PMID 12714242, 14637104)
- MT3 protein affects the susceptibility to the compound (PMID 14637104)
- MT3 protein binds to and affects the activity of the compound (PMID 14637104)
- Cadmium inhibits the reaction [the compound results in increased activity of MTF1 protein] (PMID 9507026)
- Glutathione inhibits the reaction [Cadmium inhibits the reaction [the compound results in increased activity of MTF1 protein]] (PMID 9507026)
- MTF1 mutant form inhibits the reaction [the compound results in decreased expression of SLC39A10 mRNA] (PMID 21738690)
- MTF1 mutant form inhibits the reaction [the compound results in increased expression of SLC40A1 mRNA] (PMID 20688958)
- MTF1 protein results in increased susceptibility to the compound (PMID 16847313)
- the compound affects the localization of and results in increased activity of MTF1 protein (PMID 10734081)
- [the compound affects the localization of MTF1 protein] promotes the reaction [MTF1 protein binds to SLC39A13 promoter] (PMID 22228435)
- [[the compound affects the localization of MTF1 protein] promotes the reaction [MTF1 protein binds to SLC39A13 promoter]] which results in increased expression of SLC39A13 mRNA (PMID 22228435)
- the compound promotes the reaction [MTF1 protein binds to SLC39A10 promoter] (PMID 21738690)
- the compound promotes the reaction [MTF1 protein binds to SP1 protein] (PMID 18458062)
- the compound promotes the reaction [MTF1 protein results in increased expression of SLC30A2 mRNA] (PMID 20133611)
- [Ethanol co-treated with the compound] results in increased expression of MTTP mRNA (PMID 19637192)
- [the compound deficiency co-treated with Ethanol] affects the expression of MTTP mRNA (PMID 24155903)
- [Methionine co-treated with Choline co-treated with Folic Acid co-treated with Betaine co-treated with Vitamin B 12 co-treated with the compound] results in decreased expression of MYCL mRNA (PMID 33549593)
- NCF1 results in increased susceptibility to the compound (PMID 18545258)
- [the compound deficiency co-treated with Ethanol] results in increased expression of NCF1 protein (PMID 24155903)
- the compound deficiency promotes the reaction [Dietary Fats results in decreased expression of NFE2L2 protein] (PMID 27370414)
- the compound inhibits the reaction [Dietary Fats results in decreased expression of and affects the localization of NFE2L2 protein] (PMID 27370414)
- the compound deficiency promotes the reaction [NFIC protein binds to SLC39A13 protein] (PMID 22228435)
- [the compound deficiency promotes the reaction [NFIC protein binds to SLC39A13 protein]] which results in decreased expression of SLC39A13 mRNA (PMID 22228435)
- the compound promotes the reaction [SMAD3 protein modified form binds to SMAD2 protein modified form binds to NFIC protein] (PMID 22228435)
- [Methionine co-treated with Choline co-treated with Folic Acid co-treated with Betaine co-treated with Vitamin B 12 co-treated with the compound] results in decreased expression of NLRP12 mRNA (PMID 33549593)
- [Ditiocarb co-treated with the compound] results in decreased expression of NLRP3 protein (PMID 25929180)
- NMNAT1 protein results in decreased susceptibility to the compound (PMID 17042794)
- [zinc chloride results in increased abundance of the compound] which results in increased expression of NMNAT1 mRNA (PMID 31588059)
- NOS2 protein affects the localization of the compound (PMID 14617770)
- 2-(4-morpholinyl)-8-phenyl-4H-1-benzopyran-4-one inhibits the reaction [the compound affects the localization of NOTCH1 protein] (PMID 17513037)
- 2-(4-morpholinyl)-8-phenyl-4H-1-benzopyran-4-one inhibits the reaction [the compound results in decreased activity of NOTCH1 protein] (PMID 17513037)
- Wortmannin inhibits the reaction [the compound affects the localization of NOTCH1 protein] (PMID 17513037)
- Wortmannin inhibits the reaction [the compound results in decreased activity of NOTCH1 protein] (PMID 17513037)
- [the compound Sulfate results in increased abundance of the compound] which results in decreased expression of NPAS2 mRNA (PMID 36450499)
- the compound deficiency promotes the reaction [Dietary Fats results in decreased expression of NQO1 mRNA] (PMID 27370414)
- the compound deficiency promotes the reaction [Dietary Fats results in decreased expression of NQO1 protein] (PMID 27370414)
- the compound inhibits the reaction [Dietary Fats results in decreased expression of NQO1 mRNA] (PMID 27370414)
- the compound inhibits the reaction [Dietary Fats results in decreased expression of NQO1 protein] (PMID 27370414)
- the compound promotes the reaction [2-tert-butylhydroquinone results in increased expression of NQO1 mRNA] (PMID 14998373)

Compound: Zinc (MeSH D015032)
